Working model illustrating FYVE4’s role in SOS pathway-mediated salt tolerance
The ESCRT component FYVE4 modulates salt-stress response by strengthening the SOS1–SOS2 interaction in Arabidopsis. Chuanliang Liu, et al. Plant Commun. 2025 Sep 08;6(9). PMC12447447, F7

Working model illustrating FYVE4’s role in SOS pathway-mediated salt tolerance.Under normal conditions, FYVE4 interacts with SNF7 and functions in the ESCRT pathway to regulate MVE biogenesis. During salt stress, FYVE4 interacts with SOS2 and promotes the SOS2–SOS1 interaction. This interaction facilitates SOS1 phosphorylation, activating its Na+/H+ antiporter activity to expel cytotoxic Na+ and enhance plant salt tolerance. ESCRT, endosomal sorting complex required for transport; ub, ubiquitin; TGN, trans-Golgi network; MVE, multivesicular endosomes; PM, plasma membrane; P, phosphorylation modification

Text mining of the figure suggests these Homo sapiens genes: CCV, SOS2, SOS1
